# BRD7 (bromodomain containing 7)

Organism: Homo sapiens
Source: PhosphoSitePlus regulatory sites

Modified sites with a known effect (2):
- K173 ubiquitylation: PGYSMIIkHPMDFST | domain Bromodomain | function: protein degradation | process: cell motility, induced; cell growth, inhibited | protein binding: USP24 (induced) | PMID 33257797
- K182 ubiquitylation: PMDFSTMkEKIKNND | domain Bromodomain | function: protein degradation | process: cell motility, induced; cell growth, inhibited | protein binding: USP24 (induced) | PMID 33257797

Protein type: Cell cycle regulation; Histone-binding; Transcription regulation; Tumor suppressor
UniProt: Q9NPI1
